RND3 (Homo sapiens): relations recorded in Comparative Toxicogenomics Database
Pathway Commons computed the links between genes from records about chemicals. Many just mean that two genes share a chemical or a treatment in the cited papers.

RND3 has its expression controlled by BRCA1 [PMID 25522274]; EGF [PMID 24758408]; NOG [PMID 27188386]; PPARA [PMID 19710929].
RND3 has its state changed by CYP2A6 [PMID 23825647].
RND3 is affected by 1-nitropyrene [PMID 19041380]; 17beta-estradiol [PMID 21185374, 24758408]; 2,3,7,8-tetrachlorodibenzodioxine [PMID 15034205, 20106945, 21632981, 34747641]; Arsenic Trioxide [PMID 26238599]; CGP 52608 [PMID 28238834]; Copper [PMID 20971185]; Delta(9)-tetrahydrocannabinol [PMID 26504004]; Lactic Acid [PMID 30851411]; N(alpha)-methyl-L-tryptophan [PMID 31054353]; Nicotine [PMID 23825647]; Selenium [PMID 19244175]; Vitamin E [PMID 19244175]; Zinc deficiency [PMID 18593933]; aflatoxin B1 [PMID 19770486, 20106945, 21641981, 27153756]; amphotericin B [PMID 28534445]; aristolochic acid A [PMID 33212167]; atrazine [PMID 22378314]; benzo[a]pyrene [PMID 19770486, 22228805, 22316170, 22342234, 27901495, 32234424]; bis(2-chloroethyl) sulfide [PMID 25102026, 33491125]; bisphenol A [PMID 20678512, 25181051, 26063408, 27685785, 29275510]; butan-1-ol [PMID 29432896]; butanal [PMID 26079696]; cadmium atom [PMID 21120746, 21172416, 22562489, 24284285]; cadmium dichloride [PMID 25596134, 26472689]; cannabidiol [PMID 26504004, 33244087].
RND3 is affected by carbamazepine [PMID 25979313]; chloroacetaldehyde [PMID 25596134]; chloropicrin [PMID 26352163]; cidofovir anhydrous [PMID 25596134]; clodronic acid [PMID 25596134]; cobalt dichloride [PMID 19376846]; coumestrol [PMID 19167446]; crocidolite asbestos [PMID 18687144, 25757056]; cyclosporin A [PMID 20106945, 25596134, 27989131]; cylindrospermopsin [PMID 24921660]; cyproconazole [PMID 26238599]; diallyl trisulfide [PMID 34995734]; dimethylarsinous acid [PMID 23487506]; dioxygen [PMID 24205000, 25596134]; diquat [PMID 21172416]; dorsomorphin [PMID 27188386]; ethyl methanesulfonate [PMID 23649840]; flame retardant [PMID 27219277]; formaldehyde [PMID 23416264, 23649840]; isotretinoin [PMID 20436886]; lead(0) [PMID 28903495]; lithium chloride [PMID 15711924]; mercury dibromide [PMID 26272509, 27188386]; methotrexate [PMID 24657277]; methyl methanesulfonate [PMID 23649840].
RND3 is affected by methylarsonous acid [PMID 23487506, 24625837]; methylisothiazolinone [PMID 31629900]; methylmercury chloride [PMID 28001369]; panobinostat [PMID 26272509, 27188386]; paracetamol [PMID 21420995, 25596134, 26690555, 29067470]; perfluorononanoic acid [PMID 32588087]; perfluorooctane-1-sulfonic acid [PMID 32588087]; perfluorooctanoic acid [PMID 32588087]; phenobarbital [PMID 19159669]; phenylmercury acetate [PMID 26272509, 27188386]; pirinixic acid [PMID 19710929]; piroxicam [PMID 21858171]; progesterone [PMID 21540246]; quinomethionate [PMID 15387888]; raloxifene hydrochloride [PMID 16497877]; silicon dioxide [PMID 25895662]; sodium arsenite [PMID 10910055, 28589171, 28595984, 34032870]; tamoxifen [PMID 15604281]; temozolomide [PMID 31758290]; tert-butyl hydroperoxide [PMID 15336504]; tetrachloro-1,4-benzoquinone [PMID 24214992]; trichostatin A [PMID 24935251, 26272509, 27188386]; tunicamycin [PMID 22378314]; valproic acid [PMID 23179753, 24383497, 24935251, 26272509, 27188386, 28001369 and 1 more]; vorinostat [PMID 26238599, 26272509, 27188386].
RND3 is in a complex with RORA.